Organism: Mycobacterium bovis (strain ATCC BAA-935 / AF2122/97)

Member: 4-aminobutyrate aminotransferase, gene gabT (BQ2027_MB2620), UniProt P63505, EC 2.6.1.19, 2.6.1.22
  4-aminobutanoate + 2-oxoglutarate = succinate semialdehyde + L-glutamate [RHEA:23352]
  (S)-3-amino-2-methylpropanoate + 2-oxoglutarate = 2-methyl-3-oxopropanoate + L-glutamate [RHEA:13993]
  Cofactors: pyridoxal 5'-phosphate

Pathway: 4-aminobutanoate degradation (amino-acid degradation) in Mycobacterium bovis (strain ATCC BAA-935 / AF2122/97).
